SynGO synapse annotation of Itsn1
GO-CAM causal activity model. Organism: Rattus norvegicus.
Rationale: In fig 7, the authors show that intersection 1-long isoform co-localizaes with actin in the post-synapse. In fig 7 they demonstrate that knockdown of intersection 1-long using lentivirus disrupts the development of dendritic spines. 15/8/2017 Pim - It is important to note that: "Intersectin-l is a GEF for Cdc42. In vitro, intersectin-l stimulates the formation of branched actin filaments by activating Cdc42 with subsequent downstream activation of N-WASP (23)." While the paper shows only an effect on spine maturation, the inference is that this is via 'regulation of modification of postsynaptic actin cytoskeleton (GO:1905274)'. Experimental description: From the experimental procedures, "Experiments were performed on primary hippocampal cultures from E18 rats..".

Annotated activities:
1. activity of Itsn1 [PMID 19258322]
   part of: regulation of modification of postsynaptic actin cytoskeleton (occurs in glutamatergic synapse (part of hippocampal formation)) [PMID 19258322]

Gene products: Itsn1